Curated chemical-gene interactions, Comparative Toxicogenomics Database
Organism: Oryctolagus cuniculus

Effects on cell and tissue processes:
- the compound inhibits the reaction [Adenosine Diphosphate results in increased positive regulation of platelet aggregation], in Blood Platelets (PMID 16177971)

Compound: Ticlopidine (MeSH D013988)
